Is There a Future for AKT Inhibitors in the Treatment of Cancer?
Is There a Future for AKT Inhibitors in the Treatment of Cancer?. Valerie M. Jansen, et al. Clin Cancer Res. ;22(11):2599-2601. PMC4891224, F1

(A) Depiction of the pathway in steady state. Receptor tyrosine kinase (RTK) activation by ligand binding stimulates PI3K which converts phosphoinositide bisphosphate, PI(4,5)P2 (PIP2), to phosphoinositide trisphosphate, PI(3,4,5)P3 (PIP3), which serves as docking site for the membrane localization of PH domain-containing molecules like PDK1 and AKT. PDK1 phosphorylates AKT at T308 and mTORC2 phosphorylates AKT at S473, leading to full activation of AKT. In turn, AKT phosphorylates FOXO, thus retaining it in the cytoplasm and preventing FOXO-mediated transcription of RTKs and ER. Pathway stimulation also activates mTORC1 which represses IRS-1, thus attenuating PI3K-PDK1-AKT signaling. (B) MK-2206 inhibits both AKT and downstream mTORC1 activity. As a consequence of this, there is relief of mTORC1-dependent feedback inhibition of IGFIR/IRS-1 signaling as well as AKT-repression of FOXO with subsequent upregulation of RTKs and stimulation of PI3K, PDK1 and other non-AKT targets downstream. Thus, inhibition of the AKT node is an intrinsically incomplete approach for effective blockade of the PI3K pathway. Effective inhibition of this pathway would require blocking different nodes and alternative signaling pathways in order to achieve antitumor activity in tumors with aberrant activation of the PI3K pathway.

Candidate Homo sapiens genes, from OCR of the figure and alias matching: IRS1, PTEN, PDK1, TSC2, TSC1, CCND1, RPS6
